MNXR146948: acyl phosphate phosphohydrolase

Reaction: an acyl phosphate (MNXM1999) + H2O (WATER) = Carboxylate (MNXM739615) + phosphate (MNXM9)
Not balanced or not checked.
EC numbers: 3.6.1.7 (acylphosphatase)

The same reaction in each source database:
- KEGG R00539 (acyl phosphate phosphohydrolase): Acyl phosphate + H2O <=> Carboxylate + Orthophosphate
